protocatechuate degradation III (para-cleavage pathway) (MetaCyc pathway; reactions matched in BKMS-react)

- aminomuconate-semialdehyde dehydrogenase (EC 1.2.1.32) [Homo sapiens ALDH8A1; Mus musculus Aldh8a1]; 2-hydroxymuconate-6-semialdehyde dehydrogenase (EC 1.2.1.85): 2-hydroxymuconate-6-semialdehyde + NAD+ + H2O = (2Z,4E)-2-hydroxyhexa-2,4-dienedioate + NADH + 2 H+
   note: natural substrates
   ids: KEGG R02762; MetaCyc RXN-8527; BRENDA BR50236,BS258087,BS370776
-  (EC 1.13.11); 3,4-dihydroxyphenylacetate 2,3-dioxygenase (EC 1.13.11.15): 3,4-dihydroxybenzoic acid + O2 = 2-hydroxy-5-carboxymuconate semialdehyde
   note: natural substrates
   ids: MetaCyc RXN-10882; BRENDA BS288977
- no enzyme assigned: (2Z,4Z)-2-hydroxy-5-carboxymuconate-6-semialdehyde + H+ = (2Z,4E)-2-hydroxy-6-oxohexa-2,4-dienoate + CO2
   note: natural substrates
   ids: MetaCyc RXN-10883
- 2-hydroxymuconate tautomerase (EC 5.3.2.6) [Bacillus subtilis subsp. subtilis str. 168 ywhB];  (EC 5.3.2.M1): (2Z,4E)-2-hydroxyhexa-2,4-dienedioate = (3E)-2-oxohex-3-enedioate
   note: |FRAME: CPD-13339| spontaneously converts to |FRAME: CPD-8742| in an aqueous solution, but the process is slow (about a 7-min half-life under the experimental conditions) |CITS: [9573204]|.; natural substrates
   ids: KEGG R03966; MetaCyc RXN-12354,RXN-8529; SABIO-RK 3703; BRENDA BR50210,BS419260,BS419261,BS419897
- 2-oxo-3-hexenedioate decarboxylase (EC 4.1.1.77): (3E)-2-oxohex-3-enedioate + H+ = (2Z)-2-hydroxypenta-2,4-dienoate + CO2
   note: natural substrates
   ids: MetaCyc 4.1.1.77-RXN
Gene names in square brackets are Swiss-Prot proteins with that EC number.